MNXR179655: R_Bc8

Reaction: L-Aspartate_biomass (MNXM527737) + tRNAAsn (MNXM90665) = Asp-tRNA(Asn) (MNXM730169)
Not balanced or not checked.
Compounds:
- L-Aspartate_biomass (MNXM527737; seedM:cpd29802)
- tRNAAsn (MNXM90665; metacycM:ASN-tRNAs), C28H34N11O21P3*, charge -3, SMILES [*]OP(=O)([O-])OC[C@H]1O[C@@H](N2C=CC(N)=NC2=O)[C@H](O)[C@@H]1OP(=O)([O-])OC[C@H]1O[C@@H](N2C=CC(N)=NC2=O)[C@H](O)[C@@H]1OP(=O)([O-])OC[C@H]1O[C@@H](N2C=NC3=C(N)N=CN=C32)[C@H](O)[C@@H]1O
- Asp-tRNA(Asn) (MNXM730169; seedM:cpd12829)

The same reaction in each source database:
- ModelSEED rxn31115 (R_Bc8): Asp-tRNA(Asn) = tRNA(Asn) + L-Aspartate_biomass
